Regulon: SdhR regulon
Species: Cupriavidus taiwanensis
Database: RegPrecise 3
Biological process: Tricarboxylic acid cycle
Regulator family: GntR/Others
Regulator locus tag: RALTA_A2132
Regulog: SdhR - Ralstonia
Regulator type: Transcription factor
Size: 12 genes in 6 operons
Method: comparative genomics reconstruction; positions are relative to the first gene's start codon

Regulated operons:
Operon mdh
  Site: TCTTATGTCTTATATAAGACATATGA at -360 (score 7.9)
  mdh (RALTA_A2133): Malate dehydrogenase (EC 1.1.1.37)
Operon sdhR-sdhC-sdhD-sdhA-sdhB-COG2938-gltA
  Site: TCATATGTCTTATATAAGACATAAGA at -254 (score 7.9)
  sdhR (RALTA_A2132): Transcriptional regulator of TCA cycle, GntR family
  sdhC (RALTA_A2131): Succinate dehydrogenase cytochrome b-556 subunit
  sdhD (RALTA_A2130): Succinate dehydrogenase hydrophobic membrane anchor protein
  sdhA (RALTA_A2129): Succinate dehydrogenase flavoprotein subunit (EC 1.3.99.1)
  sdhB (RALTA_A2128): Succinate dehydrogenase iron-sulfur protein (EC 1.3.99.1)
  COG2938 (RALTA_A2127): succinate dehydrogenase iron-sulfur subunit
  gltA (RALTA_A2126): Citrate synthase (si) (EC 2.3.3.1)
Operon aceA2
  Site: TCTTATGTCTTATATAAGACATAACC at -132 (score 7.5)
  aceA2 (RALTA_B0267): Isocitrate lyase (EC 4.1.3.1)
Operon aceA
  Site: TCTACACTCTTATATAAGACACAGGA at -132 (score 5.4)
  aceA (RALTA_A1766): Isocitrate lyase (EC 4.1.3.1)
Operon icd
  Site: TCTTGTGTCTTATATAAGACTGAATC at -168 (score 6.3)
  icd (RALTA_A2531): Isocitrate dehydrogenase [NADP] (EC 1.1.1.42)
Operon acnB
  Sites: GATGAACTCTTATATAAGATATAAGA at -29 (score 6.2); TCTTATATAAGATATAAGACATTTGA at -22 (score 5.8)
  acnB (RALTA_B0366): Aconitate hydratase 2 (EC 4.2.1.3)
